Enzyme: 4-phospho-D-erythronate 3-dehydrogenase
EC 1.1.1.409
Class: Oxidoreductases > Acting on the CH-OH group of donors > With NAD+ or NADP+ as acceptor
Systematic name: 4-phospho-D-erythronate:NAD+ 3-oxidoreductase
Also called: pdxA2 (gene name) (ambiguous)

## Reaction
4-phospho-D-erythronate + NAD+ = glycerone phosphate + CO2 + NADH + H+ (overall reaction)
(1a) 4-phospho-D-erythronate + NAD+ = 3-dehydro-4-phospho-L-threonate + NADH + H+
(1b) 3-dehydro-4-phospho-L-threonate = glycerone phosphate + CO2 (spontaneous)

## Reactions in KEGG
4-Phospho-D-erythronate + NAD+ <=> Glycerone phosphate + CO2 + NADH + H+ (R11726)

## Substrates
4-phospho-D-erythronate; NAD+; 3-dehydro-4-phospho-L-threonate

## Products
glycerone phosphate; CO2; NADH; H+; 3-dehydro-4-phospho-L-threonate

## Comment
The enzyme, characterized from bacteria, is involved in a pathway for D-erythronate catabolism.

## Orthologs
4-phospho-D-threonate 3-dehydrogenase / 4-phospho-D-erythronate 3-dehydrogenase (pdxA2, K22024)

## History
EC 1.1.1.409 created 2017

## References
Zhang X et al. Assignment of function to a domain of unknown function: DUF1537 is a new kinase family in catabolic pathways for acid sugars. Proc Natl Acad Sci U S A 113:E4161-9 (2016) PMID:27402745
